rob
Escherichia coli K-12 MG1655, RegulonDB 14.5

Location: 4634441-4635310, reverse strand
Promoter sequences: the transcription start is the capital letter

Genes in order:
1. rob (b4396): DNA-binding transcriptional dual regulator Rob

Transcription units:
- rob, from promoter robp, start -43 from rob, sequence atactctactaagaaaaaaacactgaatgctaaaacagcaaaaaatgctattatccaattAcctgatgtcaggtgctcgtt; repressed by Rob, SoxS, MarA. Strong evidence, PMID 16478729, 22753060, 7476863, 32561799, 17426813.
